EC 5.1.1.4: proline racemase (BRENDA) (part 1 of 2)
Reaction: L-proline = D-proline
Class: Isomerases > Racemases and epimerases > Acting on amino acids and derivatives
Synonyms: Racemase, proline, TcPA45, TcPRAC, TcPRACA, TcPRACB, proline racemase, CdPRAC, ProR, TvPRAC, TvHYP1, PRAC, PrdF, proline racemase/hydroxyproline epimerase, ProR/HypE, HjProR, FaProR, CdProR, TryPRAC, Tgr.146.1080, PRAC1, proline racemase A, PA45-A, proline racemase B, PA45-B
BRENDA pathways: proline metabolism
KEGG pathways: Arginine and proline metabolism
MetaCyc pathways: L-proline degradation II (reductive Stickland reaction)

Stadtman, T.C.; Elliott, P. Studies on the enzymic reduction of amino acids. II. Purification and properties of a D-proline reductase and a proline racemase from Clostridium sticklandii (1957), J. Biol. Chem., 228, 983-997.
Organisms: Acetoanaerobium sticklandii
Reaction and mechanism: L-proline = D-proline (racemization is accompanied by deuterium incorporation from the solvent into the alpha position of Pro, participation of two equivalent hydrogen acceptor sites)
Substrates and products: L-Pro -> D-Pro
Metals and ions: Mg2+ (37 mM, 25% inhibition)
Activators (+): 2-mercaptoethanol (activates); pyridoxal 5'-phosphate is not involved in racemization; SH compounds (activate, e.g. 2-mercaptoethanol, 1,3-dimercaptoethanol)
Inhibitors (-): lipoic acid (weak); reduced glutathione (weak); thioglycolate (weak)
Specific activity: 4.8 µmol/min/mg
pH range: 6.6-8.1 (pH 5.5: no detectable activity, rapid fall of activity below pH 6.5, activity is relatively stable between pH 6.7 and 8.1)
Temperature optimum: 24-37 °C (at 37°C the activity is 35-40% greater than at 24°C)

Cardinale, G.J.; Abeles, R.H. Purification and mechanism of action of proline racemase (1968), Biochemistry, 7, 3970-3978.
Organisms: Acetoanaerobium sticklandii
Substrates and products: L-Pro -> D-Pro
Activators (+): 2-mercaptoethanol (activates); 2-mercaptoethanol (optimal concentration: 0.02 M); addition of pyridoxal 5'-phosphate does not increase activity; NaBH4 (activates)
Inhibitors (-): 1,10-phenanthroline; 2-Furoic acid (weak); 2-Thiophenecarboxylic acid; alpha-Pipecoline; Asp; Fumaric acid; HPO42- (no inhibition by H2PO4-); iodoacetamide; iodoacetate (DL-Pro and pyrrole-2-carboxylate can protect); Maleic acid; malonic acid; Methoxyacetic acid (weak); Phthalic acid; pipecolic acid (weak); pyrrole-2-carboxylic acid; sarcosine; succinic acid; Tetrahydrofuroic acid (weak)
KM: 2.3 mM for L-Pro; 3.8 mM for D-Pro
Specific activity: 600 µmol/min/mg
Thermal stability: 70 °C (half-life: 3.6 min, in D2O 17 min)
Storage: stored 6 months in the refrigerator without significant loss of activity

Keenan, M.V.; Alworth, W.L. The inhibition of proline racemase by a transition state analogue: DELTA-1-pyrroline-2-carboxylate (1974), Biochem. Biophys. Res. Commun., 57, 500-504.
Organisms: Acetoanaerobium sticklandii
Substrates and products: L-Pro -> D-Pro
Inhibitors (-): DELTA1-pyrroline-2-carboxylate

Rudnick, G.; Abeles, R.H. Reaction mechanism and structure of the active site of proline racemase (1975), Biochemistry, 14, 4515-4522.
Organisms: Acetoanaerobium sticklandii
Reaction and mechanism: L-proline = D-proline (two-base mechanism in which one base on the enzyme removes the substrate alpha-hydrogen as a proton and the conjugate acid of another base donates a proton to the opposite side of the alpha-carbon)
Substrates and products: L-Pro -> D-Pro
Inhibitors (-): Bromoacetate; iodoacetamide; iodoacetate (DL-Pro and pyrrole-2-carboxylate can protect)
Subunits: x * 38000, SDS-PAGE
Molecular weight: 38000 Da (x * 38000, SDS-PAGE)
Purification: 2 forms of enzyme: one binds L-Pro and the other D-Pro

Fisher, L.M.; Albery, W.J.; Knowles, J.R. Energetics of proline racemase: racemization of unlabeled proline in the unsaturated, saturated and oversaturated regimes (1986), Biochemistry, 25, 2529-2537.
Organisms: Acetoanaerobium sticklandii
Reaction and mechanism: L-proline = D-proline (mechanism)
Substrates and products: L-Pro -> D-Pro
Specific activity: 742 µmol/min/mg

Fisher, L.M.; Belasco, J.G.; Bruice, T.W.; Albery, W.J.; Knowles, J.R. Energetics of proline racemase: transition-state fractionation factors for the two protons involved in the catalytic steps (1986), Biochemistry, 25, 2543-2551.
Organisms: Acetoanaerobium sticklandii
Reaction and mechanism: L-proline = D-proline (energetics of proline racemase: transition-state fractionation factors for the two protons involved in the catalytic steps)
Substrates and products: L-Pro -> D-Pro

Belasco, J.G.; Bruice, T.W.; Fisher, L.M.; Albery, W.J.; Knowles, J.R. Energetics of proline racemase: rates, fractionation factors, and buffer catalysis in the oversaturated region. Nature of the interconversion of the two forms of free enzyme (1986), Biochemistry, 25, 2564-2571.
Organisms: Acetoanaerobium sticklandii
Reaction and mechanism: L-proline = D-proline (stepwise reaction for the interconversion of the free enzyme forms in which a proton is abstracted from a bound water molecule to give a reaction intermediate having a hydroxide ion bound to the diprotonated form of the enzyme)
Substrates and products: L-Pro -> D-Pro

Fisher, L.M.; Albery, W.J.; Knowles, J.R. Energetics of proline racemase: tracer perturbation experiments using [14C]proline that measure the interconversion rate of the two forms of free enzyme (1986), Biochemistry, 25, 2538-2542.
Organisms: Acetoanaerobium sticklandii
Reaction and mechanism: L-proline = D-proline (enzyme exists in two states, one of which binds and isomerizes L-Pro and the other of which binds and isomerizes D-Pro. It seems likely that the two enzyme forms differ only in the protonation states of the acidic and basic groups at the active site)
Substrates and products: L-Pro -> D-Pro

Belasco, J.G.; Bruice, T.W.; Albery, W.J.; Knowles, J.R. Energetics of proline racemase: fractionation factors for the essential catalytic groups in the enzyme-substrate complexes (1986), Biochemistry, 25, 2558-2564.
Organisms: Acetoanaerobium sticklandii
Reaction and mechanism: L-proline = D-proline (fractionation factors for the essential catalytic groups in the enzyme-substrate complexes)
Substrates and products: L-Pro -> D-Pro

Albery, W.J.; Knowles, J.R. Energetics and mechanism of proline racemase (1986), Biochemistry, 25, 2572-2577.
Organisms: Acetoanaerobium sticklandii
Reaction and mechanism: L-proline = D-proline (mechanism is best accomodated by a route that involves a transition state or unstable intermediate in which the proline carbanion is flanked by the two catalytic thiols of the enzyme)
Substrates and products: L-Pro -> D-Pro

Belasco, J.G.; Albery, W.J.; Knowles, J.R. Energetics of proline racemase: double fractionation experiment, a test for concertedness and for transition-state dominance (1986), Biochemistry, 25, 2552-2558.
Organisms: Acetoanaerobium sticklandii
Reaction and mechanism: L-proline = D-proline (the substrate and product "on-off" steps are faster than the racemization step and the racemization reaction proceeds either in a concerted manner or in a stepwise fashion involving enzyme catalytic groups, e.g. thiols)
Substrates and products: L-Pro -> D-Pro

Chamond, N.; Gregoire, C.; Coatnoan, N.; Rougeot, C.; Freitas-Junior, L.H.; da Silveira, J.F.; Degrave, W.M.; Minoprio, P. Biochemical characterization of proline racemases from the human protozoan parasite Trypanosoma cruzi and definition of putative protein signatures (2003), J. Biol. Chem., 278, 15484-15494.
Organisms: Trypanosoma cruzi
Protein: PA45-A (Q4DA80), PA45-B (Q868H8)
Substrates and products: L-proline -> D-proline; TcPRACB: no reaction with L-hydroxyproline
Cofactors: TcPRACB is a cofactor-independent racemase
Inhibitors (-): pyrrole-2-carboxylic acid
Ki: 0.0036 mM for pyrrole-2-carboxylic acid (pH 6.0, 37°C, TcPRACB); 0.0057 mM for pyrrole-2-carboxylic acid (pH 6.0, 37°C, TcPRACA)
KM: 29 mM for L-proline (pH 6.0, 37°C); 75 mM for L-proline (pH 6.0, 37°C)
Localisation: extracellular (membrane-bound and secreted forms of enzyme are present upon differentiation of the parasite into non-dividing infective forms); intracellular (in replicative non-infective forms of Trypanosoma cruzi); membrane (membrane-bound and secreted forms of enzyme are present upon differentiation of the parasite into non-dividing infective forms)
Subunits: dimer (2 * 40100, TcPRACB, SDS-PAGE); dimer (2 * 45800, TcPRACA, SDS-PAGE)
Molecular weight: 40100 Da (2 * 40100, TcPRACB, SDS-PAGE); 45800 Da (2 * 45800, TcPRACA, SDS-PAGE); 80000 Da (TCPRACA, gel filtration, non-denaturing PAGE)
pH optimum: 4.5-8.5; 5.5-7
Temperature optimum: 37 °C
Thermal stability: 80 °C (5 min, activity is abolished)
Storage: -20°C, 50% glycerol or diluted in sodium acetate buffer, pH 6.0, activity is impaired; -20°C, 50% glycerol or diluted in sodium acetate buffer, pH 6.0, stable; -20°C, as ammonium sulfate precipitate, stable; 23°C, 0.5 M imidazole buffer, pH 8.0, 10 days, TcPRACA loses 84% of its activity; 23°C, 0.5 M imidazole buffer, pH 8.0, 10 days, TcPRACB is stable, TcPRACA loses 84% of its activity
Cloning: expression in Escherichia coli
Application: medicine (potential of the enzyme as a critical target for drug development against Chagas disease. The enzyme is absent in mammalian host, suggesting that inhibition of proline racemase may have therapeutic potential)

Reina-San-Martin, B.; Degrave, W.; Rougeot, C.; Cosson, A.; Chamond, N.; Cordeiro-Da-Silva, A.; Arala-Chaves, M.; Coutinho, A.; Minoprio, P. A B-cell mitogen from a pathogenic trypanosome is a eukaryotic proline racemase (2000), Nat. Med., 6, 890-897.
Organisms: Trypanosoma cruzi
Protein: PA45-A (Q4DA80)
Natural substrates and products: a free and intact active site of the enzyme is necessary to allow mitogenicity
Inhibitors (-): iodoacetamide; iodoacetate; Maleic acid; pyrrole-2-carboxylic acid
Localisation: extracellular
Subunits: x * 45000, SDS-PAGE
Molecular weight: 45000 Da (x * 45000, SDS-PAGE)
Temperature optimum: 37 °C
pI: 4.5 (isoelectric focusing)
Thermal stability: 80 °C (10 min, inactivation)
Names used: TcPA45

Chamond, N.; Goytia, M.; Coatnoan, N.; Barale, J.C.; Cosson, A.; Degrave, W.M.; Minoprio, P. Trypanosoma cruzi proline racemases are involved in parasite differentiation and infectivity (2005), Mol. Microbiol., 58, 46-60.
Organisms: Trypanosoma cruzi
Protein: PA45-A (Q4DA80)
Natural substrates and products: L-Pro -> D-Pro (overexpression of TcPRAC leads to an increase in parasite differentiation into infective forms and its subsequent penetration into host cells. During infection of its mammalian host, the parasite secretes a proline racemase that contributes to parasite immune evasion by acting as a B-cell mitogen)
Localisation: extracellular (during infection of its mammalian host, the parasite secretes a proline racemase that contributes to parasite immune evasion by acting as a B-cell mitogen); intracellular (TcPRACB secretes the intracellular isoform of the enzyme. TcPRACA gene can generate both secreted and intracellular isoforms (by an alternative trans-splicing mechanism))
Names used: TcPRAC; TcPRACA; TcPRACB

Stenta, M.; Calvaresi, M.; Altoe, P.; Spinelli, D.; Garavelli, M.; Bottoni, A. The Catalytic Activity of Proline Racemase: A Quantum Mechanical/Molecular Mechanical Study (2008), J. Phys. Chem. B, 112, 1057-1059.
Organisms: Trypanosoma cruzi
Protein: PA45-A (Q4DA80)
Reaction and mechanism: L-proline = D-proline (a new combined quantum mechanical and molecular mechanical (QM/MM) potential to study the reaction mechanism of proline racemase is used. Three critical points are identified: two almost isoenergetic minima (M1a and M2a), in which the enzyme is bound to L- and D-Pro, respectively, and a transition state (TSCa), unveiling a highly asynchronous concerted process); L-proline = D-proline (quantum mechanical and molecular mechanical study reveals two almost isoenergetic minima M1a and M2a, in which the enzyme is bound to L-proline and D-proline, respectively, and a transition state TSCa, unveiling a highly asynchronous concerted process. Residues Asn133, Asp296, and Gly301 destabilize M2a. Conversely, both Gly131and Gly303 stabilize M2a. Residues Gly131, Gly301, and Thr302 stabilize TSCa)
Substrates and products: L-proline -> D-proline; quantum mechanical and molecular mechanical study reveals two almost isoenergetic minima M1a and M2a, in which the enzyme is bound to L-proline and D-proline, respectively, and a transition state TSCa, unveiling a highly asynchronous concerted process. Residues Asn133, Asp296, and Gly301 destabilize M2a. Conversely, both Gly131 and Gly303 stabilize M2a. Residues Gly131, Gly301, and Thr302 stabilize TSCa
Names used: proline racemase

Goytia, M.; Chamond, N.; Cosson, A.; Coatnoan, N.; Hermant, D.; Berneman, A.; Minoprio, P. Molecular and structural discrimination of proline racemase and hydroxyproline-2-epimerase from nosocomial and bacterial pathogens (2007), PLoS ONE, 2, e885.
Organisms: Clostridioides difficile, Clostridioides difficile VPI10463
Protein: A8DEZ8 [Clostridioides difficile, Clostridioides difficile VPI10463]
Substrates and products: L-proline <=> D-proline (CdPRAC from Clostridium difficile racemizes both L- and D-Pro but not OH-L/D-Pro or any other natural amino acid) [Clostridioides difficile, Clostridioides difficile VPI10463]
Inhibitors (-): pyrrole-2-carboxylic acid [Clostridioides difficile]
KM: 46.7 mM for (25R)-3beta-hydroxycholest-5-en-27-oate (substrate: D-proline, Vmax= 0.000017 M/sec) [Clostridioides difficile]; 60.2 mM for (25R)-3beta-hydroxycholest-5-en-27-oate (substrate: L-proline, Vmax = 0.000027 M/sec) [Clostridioides difficile]
pH optimum: 6 (using NaOAc) [Clostridioides difficile]
Temperature optimum: 37 °C (assay at) [Clostridioides difficile]
Cloning: cloned in Escherichia coli as a 6xHis-tag fusion protein [Clostridioides difficile]
Names used: CdPRAC [Clostridioides difficile]; proline racemase [Clostridioides difficile]

Buschiazzo, A.; Goytia, M.; Schaeffer, F.; Degrave, W.; Shepard, W.; Gregoire, C.; Chamond, N.; Cosson, A.; Berneman, A.; Coatnoan, N.; Alzari, P.M.; Minoprio, P. Crystal structure, catalytic mechanism, and mitogenic properties of Trypanosoma cruzi proline racemase (2006), Proc. Natl. Acad. Sci. USA, 103, 1705-1710.
Organisms: Trypanosoma cruzi
Protein: PA45-A (Q4DA80)
Substrates and products: L-proline -> D-proline
Inhibitors (-): pyrrole-2-carboxylic acid (PYC, competitive inhibitor)
Variants: C130S (mutation of the catalytic Cys residues abolishes the enzymatic activity but preserves the mitogenic properties of the protein); C300S (mutation of the catalytic Cys residues abolishes the enzymatic activity but preserves the mitogenic properties of the protein)
Subunits: homodimer (chrystal structure analysis)
Temperature optimum: 37 °C (assay at)
Crystal structure: best crystals are obtained by mixing 2-3 microliter of the protein solution with an equal volume of crystallization buffer (0.1 M ammonium acetate/50 mM tri-sodium citrate dihydrate, pH 5.6/15% w/v polyethylene glycol 4000), equilibrated over 1 ml of the same buffer; crystal structure analysis shows that TcPRACA is a homodimer, with each monomer folded in two symmetric alpha/beta subunits separated by a deep crevice. The structure of TcPRACA in complex with a transition-state analog, pyrrole-2-carboxylic acid, reveals the presence of one reaction center per monomer, with two Cys residues optimally located to perform acid/base catalysis through a carbanion stabilization mechanism
Cloning: TcPRACA is expressed in Escherichia coli BL21 (DE3)
Purification: TcPRACA protein is purified with immobilized metal affinity chromatography on nickel columns. The active peak is further submitted to gel filtration chromatography at 2.5 ml/min in a Superdex200 26/60 column
Names used: proline racemase; TcPRACA

Rubinstein, A.; Major, D.T. Catalyzing racemizations in the absence of a cofactor: the reaction mechanism in proline racemase (2009), J. Am. Chem. Soc., 131, 8513-8521.
Organisms: Trypanosoma cruzi
Natural substrates and products: L-proline <=> D-proline (the simplest mechanism for ProR isomerization of L-Pro to D-Pro entails the Cys130/Cys300 dyad in the thiolate/thiol forms, respectively, while His132 and Asp296 are in their neutral and carboxylate forms, in this scheme Cys130 is deprotonated either by a water molecule or an initially neutral form of the amine moiety of the substrate, thus, His132 and Asp296 do not serve a catalytic acid-base role in the racemization step but interact tightly with the ammonium moiety of the substrate, the ProR catalytic cycle involves 2 proton-transfer reactions in either direction of the racemization)
Subunits: homodimer (enzyme comprises of 2 alpha/beta units containing 414 amino acids which are separated by a deep cleft. Each monomer possesses an independent active site pocket, which is sequestered from water)
Names used: proline racemase; ProR

Fonknechten, N.; Perret, A.; Perchat, N.; Tricot, S.; Lechaplais, C.; Vallenet, D.; Vergne, C.; Zaparucha, A.; Le Paslier, D.; Weissenbach, J.; Salanoubat, M. A conserved gene cluster rules anaerobic oxidative degradation of L-ornithine (2009), J. Bacteriol., 191, 3162-3167.
Organisms: Acetoanaerobium sticklandii
Protein: prdF (Q9L4Q3)
Natural substrates and products: L-proline <=> D-proline
Function: metabolism (catalyzes step 8 in the ornithine fermentation pathway)
Names used: proline racemase

Coutinho, L.; Ferreira, M.A.; Cosson, A.; Batista, M.M.; Batista, D.d.a..G.; Minoprio, P.; Degrave, W.M.; Berneman, A.; Soeiro Mde, N. Inhibition of Trypanosoma cruzi proline racemase affects host-parasite interactions and the outcome of in vitro infection (2009), Mem. Inst. Oswaldo Cruz, 104, 1055-1062.
Organisms: Trypanosoma cruzi
Natural substrates and products: L-proline <=> D-proline
Inhibitors (-): pyrrole-2-carboxylic acid (inhibitor significantly affects parasite infection of Vero cells in vitro, inhibitor also hampers Trypanosoma cruzi intracellular differentiation, inhibitor reduces host cell invasion in Vero cells by Trypanososma cruzi in a dose-dependent manner, pre-treatment of the parasites with 1 mM of inhibitor does not lead to changes in their morphology and motility, but results in an up to 54% reduction in the percentage of parasitized cells and about 30% less parasites per cell when cultures are counted at day 4 after infection)
Function: physiological function (proline racemase is an effective mitogen for B cells, thus contributing to the parasites immune evasion and persistence in the human host)
Expression: recombinant epimastigote parasites overexpressing TcPRAC genes coding for proline racemase present an augmented ability to differentiate into metacyclic infective forms and subsequently penetrate host-cells in vitro; up-regulated (in amastigote forms of the parasites, the intensity of anti-TcPRAC labeling varies according to the time post infection reaching the highest signal of TcPRAC expression after 48 h, while the number of intracellular parasites increases by amastigote multiplication)
Localisation: cytoplasm (TcPRAC localizes in the cytoplasm of intracellular amastigote forms of the parasite, near the flagellar pocket of the parasites)
Source tissue: epimastigote; metacyclic form; trypomastigote (clone F11-F5)
Names used: proline racemase; TcPRAC

Coatnoan, N.; Berneman, A.; Chamond, N.; Minoprio, P. Proline racemases: Insights into Trypanosoma cruzi peptides containing D-proline (2009), Mem. Inst. Oswaldo Cruz, 104, 295-300.
Organisms: Trypanosoma cruzi
Protein: PA45-A (Q4DA80), PA45-B (Q868H8)
Natural substrates and products: L-proline <=> D-proline
Function: physiological function (proline racemase participates in mechanisms of virulence acquisition)
Expression: 2 paralogous copies of proline racemase genes are present per parasite haploid genome and they are differentially expressed during Trypanosoma cruzi development. Non-infective forms of the parasite expressing full length antisense TcPRACB RNA (functional knockdown) are not viable, whereas functional TcPRACA-knock down (A-) epimastigotes survive only poorly even under low selection pressure for recombinant parasites. Extracts from parasites overexpressing TcPRAC genes display more D-amino acid-containing peptides than wild type or knock down controls. The metacyclic form/epimastigote D-amino acid ratio obtained from parasites that developed in higher concentrations of proline (5.5) is greater than the metacyclic form/epimastigote D-amino acid ratio from wild type (2). Parasites overexpressing the intracytoplasmic isoform of proline racemase (B++) that has differentiated in 1x or 3x proline conditions display higher metacyclic form/epimastigote D-amino acid ratios than the respective wild type controls. Although they present a relative increase in metacyclic form/epimastigote D-amino acid ratios, overexpressors of the secreted version of TcPRAC (A+) show lower levels of D-amino acids than wild type or B++ parasites. Since TcPRACA transcripts appear to be more highly expressed at the end of metacyclogenesis, it is tempting to consider that racemisation of intracellular proline during this stage of development instead depends on the cytoplasmic version of the enzyme (TcPRACB)
Source tissue: epimastigote; metacyclic form
Subunits: homodimer
Cloning: the paralogous genes TcPRACA (A+) and TcPRACB (B++) are overexpressed in non-infective epimastigote forms using appropriate vectors to obtain stable chromosomal integration of these genes in sense and antisense orientations
Names used: proline racemase; TcPRAC; TcPRACA (isoform A); TcPRACB (isoform B)

Chamond, N.; Cosson, A.; Coatnoan, N.; Minoprio, P. Proline racemases are conserved mitogens: characterization of a Trypanosoma vivax proline racemase (2009), Mol. Biochem. Parasitol., 165, 170-179.
Organisms: Trypanosoma vivax
Protein: PRAC1 (B8LFE4)
Natural substrates and products: L-proline <=> D-proline
Inhibitors (-): pyrrole-2-carboxylic acid (competitive inhibitor)
Ki: 0.02 mM for pyrrole-2-carboxylic acid (0.005 mM pyrrole-2-carboxylic acid, serial concentrations of 20-160 mM L-proline)
KM: 106 mM for D-proline (40 mM substrate in 0.2 M sodium acetate, for 30 min at 37°C); 145 mM for L-proline (40 mM substrate in 0.2 M sodium acetate, for 30 min at 37°C)
Function: physiological function (enzyme is a T-cell-independent B-cell mitogen, enzyme displays mitogenic activity towards splenic cells from euthymic Swiss mice, since addition of 0.1 mg/ml of recombinant protein promotes a 13fold increase of thymidine incorporation when compared with untreated cells, mitogenic activity of recombinant enzyme seems to be dependent on the active enzyme, since inhibition with 10 mM pyrrole-2-carboxylic acid prior to its incubation with splenocytes specifically decreases proliferation by 44%, enzyme triggers high levels of B-cell activation, terminal differentiation and antibody secretion)
Source tissue: bloodstream form; epimastigote; trypomastigote
Molecular weight: 40000 Da (recombinant enzyme, determined by SDS-PAGE)
pH optimum: 6
Temperature optimum: 37 °C (assay at)
Cloning: expression in Escherichia coli BL21 (DE3) with a C-terminal 6-His tag
Purification: by affinity chromatography using nickel-nitrilotriacetic acid-agarose columns
Application: drug development (enzyme has potential to be used as a drug target for this parasite-based trypanosomiasis)
Names used: proline racemase; TvHYP1; TvPRAC

Bryan, M.; Norris, K. Genetic immunization converts the Trypanosoma cruzi B-cell mitogen proline racemase to an effective immunogen (2010), Infect. Immun., 78, 810-822.
Organisms: Trypanosoma cruzi, Trypanosoma cruzi Y
Function: physiological function (proline racemase is a T-cell-independent B-cell mitogen, stimulation of murine splenocytes with recombinant proline racemase C induces B-cell proliferation, antibody secretion, interleukin-10 production, and upregulation of CD69 and CD86 on B cells) [Trypanosoma cruzi]
Subunits: monomer (1 * 45000, SDS-PAGE) [Trypanosoma cruzi]
Molecular weight: 45000 Da (1 * 45000, SDS-PAGE) [Trypanosoma cruzi]
Cloning: expressed in Escherichia coli BL21(DE3) cells [Trypanosoma cruzi]
Purification: cobalt metal-affinity resin column chromatography [Trypanosoma cruzi]
Names used: PRAC [Trypanosoma cruzi]

Harty, M.; Nagar, M.; Atkinson, L.; Legay, C.M.; Derksen, D.J.; Bearne, S.L. Inhibition of serine and proline racemases by substrate-product analogues (2014), Bioorg. Med. Chem. Lett., 24, 390-393.
Organisms: Acetoanaerobium sticklandii
Natural substrates and products: L-proline <=> D-proline
Substrates and products: L-proline <=> D-proline (two-base racemization mechanism via an aci-carboxylate intermediate)
Cofactors: the enzyme is not pyridoxal 5'-phosphate-dependent
Inhibitors (-): 1-carboxy-7-azoniabicyclo[2.2.1]heptane (a weak inhibitor); 7-azabicyclo[2.2.1]heptan-7-ium-1-carboxylate (a weak inhibitor of proline racemase, 29% inhibition at 142.5 mM); substrate-product analogue inhibitors of racemases may only be effective when the active site is capacious and/or plastic, or when the inhibitor is sufficiently flexible; tetrahydro-1H-pyrrolizine-7a(5H)-carboxylate (a bicyclic substrate-product analogue and noncompetitive inhibitor of proline racemase)
Ki: 111 mM for tetrahydro-1H-pyrrolizine-7a(5H)-carboxylate (pH and temperature not specified in the publication)
IC50: 67 mM for tetrahydro-1H-pyrrolizine-7a(5H)-carboxylate (pH and temperature not specified in the publication); 349 mM for 1-carboxy-7-azoniabicyclo[2.2.1]heptane (pH and temperature not specified in the publication)
KM: 5.7 mM for L-proline (pH and temperature not specified in the publication)
Function: the enzyme is a two-base racemase
Cloning: recombinant expression of His6-tagged enzyme in Escherichia coli strain BL21(DE3)
Purification: recombinant His6-tagged enzyme from Escherichia coli strain BL21(DE3) by nickel affinity chromatography

Wu, X.; Hurdle, J.G. The Clostridium difficile proline racemase is not essential for early logarithmic growth and infection (2014), Can. J. Microbiol., 60, 251-254.
Organisms: Clostridioides difficile
Function: physiological function (inactivation of proline racemase PrdF by insertional mutagenesis does not affect early logarithmic growth but only attenuates growth in the mid- and late logarithmic phases. There is no effect of inactivation on virulence in vivo)
Names used: PrdF

Berneman, A.; Montout, L.; Goyard, S.; Chamond, N.; Cosson, A.; dArchivio, S.; Gouault, N.; Uriac, P.; Blondel, A.; Minoprio, P. Combined approaches for drug design points the way to novel proline racemase inhibitor candidates to fight Chagas disease (2013), PLoS ONE, 8, e60955.
Organisms: Trypanosoma cruzi
Natural substrates and products: L-proline <=> D-proline
Inhibitors (-): (E)-4-oxopent-2-enoic acid (an irreversible strong competitive inhibitor, which hampers Trypanosoma cruzi intracellular differentiation and fate in mammalian host cells); (E)-5-bromo-4-oxopent-2-enoic acid (an irreversible strong competitive inhibitor, which hampers Trypanosoma cruzi intracellular differentiation and fate in mammalian host cells); 2-pyrrolecarboxylic acid; 4-bromopyrazole-3-carboxylic acid; 4-chloro-5-methyl-pyrazole-3-carboxylic acid; 4-chloropyrazole-3-carboxylic acid; 4-ethylpyrazole-3-carboxylic acid; synthesized soluble pyrazole derivatives prove to be weak or inactive TcPRAC inhibitors; pyrazole-3-carboxylic acid
Ki: 0.006-0.01 mM for 2-pyrrolecarboxylic acid (recombinant His-tagged enzyme, pH 6.0, 37°C); 0.3 mM for 4-chloropyrazole-3-carboxylic acid (recombinant His-tagged enzyme, pH 6.0, 37°C); 1 mM for 4-bromopyrazole-3-carboxylic acid (recombinant His-tagged enzyme, pH 6.0, 37°C); 2 mM for pyrazole-3-carboxylic acid (recombinant His-tagged enzyme, pH 6.0, 37°C); 2 mM for 4-ethylpyrazole-3-carboxylic acid (recombinant His-tagged enzyme, pH 6.0, 37°C); 2 mM for 4-chloro-5-methyl-pyrazole-3-carboxylic acid (recombinant His-tagged enzyme, pH 6.0, 37°C)
pH optimum: 6 (assay at)
Temperature optimum: 37 °C (assay at)
Cloning: recombinant expression of His-tagged enzyme in Escherichia coli strain BL21(DE3)
Purification: recombinant His-tagged enzyme from Escherichia coli strain BL21(DE3) by nickel affinity chromatography
Names used: PRAC

Watanabe, S.; Tanimoto, Y.; Nishiwaki, H.; Watanabe, Y. Identification and characterization of bifunctional proline racemase/hydroxyproline epimerase from archaea: discrimination of substrates and molecular evolution (2015), PLoS One, 10, e0120349.
Organisms: Clostridioides difficile, Ferroplasma acidarmanus, Haloarcula japonica, Haloarcula japonica DSM 6131, Thermococcus litoralis, Thermococcus litoralis DSM 5473
Protein: CD630_32370 (Q17ZY4) [Clostridioides difficile]; FACI_IFERC00001G0786 (S0APF4) [Ferroplasma acidarmanus]; C444_02196 (M0LMI3) [Haloarcula japonica, Haloarcula japonica DSM 6131]; OCC_00372 (H3ZMH5) [Thermococcus litoralis, Thermococcus litoralis DSM 5473]
Substrates and products: D-proline -> L-proline (the reaction is completely bi-directional, and the reverse reactions. The specific activity with D-proline is 130% compared to the L-enantiomer. The bifunctional enzyme reversibly catalyzes the racemization of proline and the epimerization of 4-hydroxyproline and 3-hydroxyproline with similar kinetic constants. Catalysis is based on the same 1,1-proton transfer mechanism using two general acidic/basic cysteine residues located on opposite faces of the active site) [Thermococcus litoralis, Thermococcus litoralis DSM 5473]; L-azetidine-2-carboxylate -> D-azetidine-2-carboxylate (low activity) [Thermococcus litoralis, Thermococcus litoralis DSM 5473]; L-pipecolate -> D-pipecolate (low activity) [Thermococcus litoralis, Thermococcus litoralis DSM 5473]; L-proline <=> D-proline [Clostridioides difficile]; L-proline <=> D-proline (kcat/Km value for trans-4-hydroxy-L-proline is about 3fold lower than that for L-proline, which is attributed to a 17fold lower kcat value. The kinetic parameters of the epimerization of cis-4-hydroxy-D-proline can not be determined) [Ferroplasma acidarmanus]; L-proline <=> D-proline (the enzyme can utilize both proline and hydroxyprolines as substrate) [Haloarcula japonica, Haloarcula japonica DSM 6131]; L-proline <=> D-proline (the reaction is completely bi-directional, and the reverse reactions. The specific activity with D-proline is 130% compared to the L-enantiomer. The bifunctional enzyme reversibly catalyzes the racemization of proline and the epimerization of 4-hydroxyproline and 3-hydroxyproline with similar kinetic constants. Catalysis is based on the same 1,1-proton transfer mechanism using two general acidic/basic cysteine residues located on opposite faces of the active site) [Thermococcus litoralis, Thermococcus litoralis DSM 5473]
Inhibitors (-): pyrrole-2-carboxylate [Clostridioides difficile, Ferroplasma acidarmanus, Haloarcula japonica, Thermococcus litoralis]
IC50: 0.217 mM for pyrrole-2-carboxylate (pH 8.0, 50°C) [Thermococcus litoralis]; 0.269 mM for pyrrole-2-carboxylate (pH 8.0, 50°C) [Clostridioides difficile]; 0.295 mM for pyrrole-2-carboxylate (pH 8.0, 50°C) [Haloarcula japonica]; 0.58 mM for pyrrole-2-carboxylate (pH 8.0, 50°C) [Ferroplasma acidarmanus]
KM: 0.092 mM for D-proline (pH 8.0, 50°C, wild-type enzyme) [Thermococcus litoralis]; 0.156 mM for D-proline (pH 8.0, 50°C, mutant enzyme F62V) [Thermococcus litoralis]; 0.194 mM for D-proline (pH 8.0, 50°C, mutant enzyme W241F) [Thermococcus litoralis]; 0.612 mM for D-proline (pH 8.0, 50°C, wild-type enzyme) [Clostridioides difficile]; 1.17 mM for D-proline (pH 8.0, 50°C, wild-type enzyme) [Ferroplasma acidarmanus]; 1.21 mM for L-proline (pH 8.0, 50°C, wild-type enzyme) [Thermococcus litoralis]; 1.29 mM for L-proline (pH 8.0, 50°C, mutant enzyme W241F) [Thermococcus litoralis]; 1.93 mM for L-proline (pH 8.0, 50°C, mutant enzyme F62V) [Thermococcus litoralis]; 2.54 mM for D-proline (pH 8.0, 50°C, mutant enzyme L221H) [Thermococcus litoralis]; 4 mM for D-proline (pH 8.0, 50°C, mutant enzyme F62S) [Thermococcus litoralis]; 8.53 mM for L-proline (pH 8.0, 50°C, wild-type enzyme) [Clostridioides difficile]; 20.5 mM for L-proline (pH 8.0, 50°C, mutant enzyme L221H) [Thermococcus litoralis]; 31.6 mM for L-proline (pH 8.0, 50°C, wild-type enzyme) [Ferroplasma acidarmanus]; 53 mM for L-proline (pH 8.0, 50°C, mutant enzyme F240W) [Ferroplasma acidarmanus]; 154 mM for L-proline (pH 8.0, 50°C, mutant enzyme F62S) [Thermococcus litoralis]
kcat: 0.0235 s-1 for D-proline (pH 8.0, 50°C, mutant enzyme F62V) [Thermococcus litoralis]; 0.026 s-1 for D-proline (pH 8.0, 50°C, mutant enzyme F62S) [Thermococcus litoralis]; 0.092 s-1 for L-proline (pH 8.0, 50°C, mutant enzyme F62V) [Thermococcus litoralis]; 0.119 s-1 for D-proline (pH 8.0, 50°C, wild-type enzyme) [Ferroplasma acidarmanus]; 0.2 s-1 for L-proline (pH 8.0, 50°C, mutant enzyme F62S) [Thermococcus litoralis]; 0.29 s-1 for D-proline (pH 8.0, 50°C, mutant enzyme L221H) [Thermococcus litoralis]; 0.42 s-1 for L-proline (pH 8.0, 50°C, mutant enzyme F240W) [Ferroplasma acidarmanus]; 0.6 s-1 for L-proline (pH 8.0, 50°C, wild-type enzyme) [Ferroplasma acidarmanus]; 0.92 s-1 for L-proline (pH 8.0, 50°C, mutant enzyme L221H) [Thermococcus litoralis]; 2.22 s-1 for D-proline (pH 8.0, 50°C, wild-type enzyme) [Thermococcus litoralis]; 2.48 s-1 for D-proline (pH 8.0, 50°C, wild-type enzyme) [Clostridioides difficile]; 2.78 s-1 for L-proline (pH 8.0, 50°C, wild-type enzyme) [Thermococcus litoralis]; 3.17 s-1 for L-proline (pH 8.0, 50°C, mutant enzyme W241F) [Thermococcus litoralis]; 3.18 s-1 for D-proline (pH 8.0, 50°C, mutant enzyme W241F) [Thermococcus litoralis]; 14.15 s-1 for L-proline (pH 8.0, 50°C, wild-type enzyme) [Clostridioides difficile]
kcat/KM: 0.0013 mM-1 s-1 for L-proline (pH 8.0, 50°C, mutant enzyme F62S) [Thermococcus litoralis]; 0.0065 mM-1 s-1 for D-proline (pH 8.0, 50°C, mutant enzyme F62S) [Thermococcus litoralis]; 0.0079 mM-1 s-1 for L-proline (pH 8.0, 50°C, mutant enzyme F240W) [Ferroplasma acidarmanus]; 0.019 mM-1 s-1 for L-proline (pH 8.0, 50°C, wild-type enzyme) [Ferroplasma acidarmanus]; 0.045 mM-1 s-1 for L-proline (pH 8.0, 50°C, mutant enzyme L221H) [Thermococcus litoralis]; 0.048 mM-1 s-1 for L-proline (pH 8.0, 50°C, mutant enzyme F62V) [Thermococcus litoralis]; 0.1 mM-1 s-1 for D-proline (pH 8.0, 50°C, wild-type enzyme) [Ferroplasma acidarmanus]; 0.11 mM-1 s-1 for D-proline (pH 8.0, 50°C, mutant enzyme L221H) [Thermococcus litoralis]; 0.15 mM-1 s-1 for D-proline (pH 8.0, 50°C, mutant enzyme F62V) [Thermococcus litoralis]; 1.65 mM-1 s-1 for L-proline (pH 8.0, 50°C, wild-type enzyme) [Clostridioides difficile]; 2.3 mM-1 s-1 for L-proline (pH 8.0, 50°C, wild-type enzyme) [Thermococcus litoralis]; 2.45 mM-1 s-1 for L-proline (pH 8.0, 50°C, mutant enzyme W241F) [Thermococcus litoralis]; 4.08 mM-1 s-1 for D-proline (pH 8.0, 50°C, wild-type enzyme) [Clostridioides difficile]; 16.5 mM-1 s-1 for D-proline (pH 8.0, 50°C, mutant enzyme W241F) [Thermococcus litoralis]; 26.2 mM-1 s-1 for D-proline (pH 8.0, 50°C, wild-type enzyme) [Thermococcus litoralis]
Variants: R240W (mutant enzyme shows similar kinetic constants for proline and hydroxyproline as compared to the wild-type enzyme) [Ferroplasma acidarmanus]; W241F the mutant enzyme (shows 5.3fold, 430fold, and 5.8fold lower kcat/Km values for trans-4-hydroxy-L-proline, trans-3-hydroxy-L-proline, and cis-4-hydroxy-D-proline respectively, mainly due to a marked decrease in kcat values, whereas no significant effects are found in the kinetic constants of proline, suggesting that this (hydrophobic and bulky) tryptophan residue plays an importance role in the recognition of hydroxyproline (more hydrophilic and bulky than proline)) [Thermococcus litoralis]
Subunits: x * 42000, SDS-PAGE [Haloarcula japonica]; x * 40000, SDS-PAGE [Clostridioides difficile, Thermococcus litoralis, Ferroplasma acidarmanus]
Molecular weight: 40000 Da (x * 40000, SDS-PAGE) [Clostridioides difficile, Thermococcus litoralis, Ferroplasma acidarmanus]; 42000 Da (x * 42000, SDS-PAGE) [Haloarcula japonica]; 80000 Da (gel filtration) [Clostridioides difficile, Thermococcus litoralis, Haloarcula japonica, Ferroplasma acidarmanus]
pH optimum: 8 (assay at) [Clostridioides difficile, Thermococcus litoralis, Haloarcula japonica, Ferroplasma acidarmanus]
Temperature optimum: 50 °C (assay at) [Clostridioides difficile, Thermococcus litoralis, Haloarcula japonica, Ferroplasma acidarmanus]; 90-100 °C [Clostridioides difficile, Thermococcus litoralis, Haloarcula japonica, Ferroplasma acidarmanus]
Cloning: expression in Escherichia coli [Clostridioides difficile, Thermococcus litoralis, Haloarcula japonica, Ferroplasma acidarmanus]
Names used: CdProR [Clostridioides difficile]; FaProR [Ferroplasma acidarmanus]; HjProR [Haloarcula japonica]; proline racemase/hydroxyproline epimerase (bifunctional enzyme) [Thermococcus litoralis]; ProR/HypE (bifunctional enzyme) [Thermococcus litoralis]